Reaction: [Ribosomal protein S12]-L-aspartate + Sulfur donor + S-Adenosyl-L-methionine <=> [Ribosomal protein S12]-3-thioaspartate + L-Methionine + 5'-Deoxyadenosine
KEGG reaction R10653

Equation
[Ribosomal protein S12]-L-aspartate + Sulfur donor + S-Adenosyl-L-methionine <=> [Ribosomal protein S12]-3-thioaspartate + L-Methionine + 5'-Deoxyadenosine

Substrate-product pairs
- S-Adenosyl-L-methionine / L-Methionine (RC00021)
- [Ribosomal protein uS12]-L-aspartate / [Ribosomal protein uS12]-3-thioaspartate (RC03218)

Cross-references
- RHEA: 37086
